MEF2D (myocyte enhancer factor 2D)
Signalling relations curated in SPIKE. Organism: Homo sapiens.

- Member of: MEF2 (family)
- Upstream: MIR17 inhibits (-) MEF2D. Luciferase activity assay [Beveridge 2009, PMID 19666108]
- Upstream: MIR20A inhibits (-) MEF2D. Luciferase activity assay [Beveridge 2009, PMID 19666108]
- Interacts with: COPS5 (Y2H) [PMID 20936779]; MAPK14 (Y2H) [PMID 20936779]